# FOXP2
Type: protein
Organism: Homo sapiens
Identifier: O15409
Protein name: Forkhead box protein P2

Targets:
1. FOXP2 up-regulates the activity of FOXP2 by binding. PMID 16407075
2. FOXP2 increases the expression of AUTS2 by transcriptional regulation. PMID 25232744
3. FOXP2 increases the expression of GRIN2B by transcriptional regulation. PMID 25232744
4. FOXP2 increases the expression of RELN by transcriptional regulation. PMID 25232744
5. FOXP2 represses the expression of MET by transcriptional regulation. PMID 21832174